L-histidine biosynthesis in Shewanella putrefaciens (strain CN-32 / ATCC BAA-453)

Class: Amino-acid biosynthesis

Sub-pathway: L-histidine from 5-phospho-alpha-D-ribose 1-diphosphate
Step 4 of 9: 1-(5-phosphoribosyl)-5-[(5-phosphoribosylamino)methylideneamino] imidazole-4-carboxamide isomerase, gene hisA (Sputcn32_2183), UniProt A4Y7H1, EC 5.3.1.16
  1-(5-phospho-beta-D-ribosyl)-5-[(5-phospho-beta-D-ribosylamino)methylideneamino]imidazole-4-carboxamide = 5-[(5-phospho-1-deoxy-D-ribulos-1-ylimino)methylamino]-1-(5-phospho-beta-D-ribosyl)imidazole-4-carboxamide [RHEA:15469]
  Location: Cytoplasm
  Evidence for the pathway: by sequence model
Step 5 of 9: Imidazole glycerol phosphate synthase subunit HisF, gene hisF (Sputcn32_2184), UniProt A4Y7H2, EC 4.3.2.10
  5-[(5-phospho-1-deoxy-D-ribulos-1-ylimino)methylamino]-1-(5-phospho-beta-D-ribosyl)imidazole-4-carboxamide + L-glutamine = D-erythro-1-(imidazol-4-yl)glycerol 3-phosphate + 5-amino-1-(5-phospho-beta-D-ribosyl)imidazole-4-carboxamide + L-glutamate + H(+) [RHEA:24793]
  Location: Cytoplasm
  Evidence for the pathway: by sequence model
